Automatic matches of the figure's words to Homo sapiens gene names (unchecked): EYA1, PAX2, OSR1, FGF2, EMX2, FGF8, LHX1
Automatic matches of the figure's words to Mus musculus gene names (unchecked): Cm, Eya1, Pax2, Osr1, Fgf2, Emx2, Fgf8, Lhx1

Caption: Transcriptional complexity of the mesenchymal-epithelial transition network. Transcriptional complexity associated with the 17 most characterized mesenchymal-epithelial transition pathway (MET) genes. Genes that have evidence of alternative splicing include alternate exon usage, alternate 5' and 3' exons highlighted with black circle. Genes with long 5' and/or 3' UTR signal are represented by white circles and antisense transcript in blue circles. Literature evidence of microRNA association is represented for Lhx1 (miR-30) and Hoxa11 (miR-181) along with other known transcriptional regulatory relationship (dotted arrows). Figure modified from Little et al [].
Paper: Refining transcriptional programs in kidney development by integration of deep RNA-sequencing and array-based spatial profiling. Rathi D Thiagarajan, et al. BMC Genomics. 2011;12:441-441. PMC3180702, F6
Pathway figure: Transcriptional complexity of the mesenchymal-epithelial transition network
